Organism: Pseudomonas putida (strain GB-1)

Sub-pathway: D-glycero-alpha-D-manno-heptose 7-phosphate and D-glycero-beta-D-manno-heptose 7-phosphate from sedoheptulose 7-phosphate
Step 1 of 1: Phosphoheptose isomerase, gene gmhA (PputGB1_4525), UniProt B0KFT9, EC 5.3.1.28
  2 D-sedoheptulose 7-phosphate = D-glycero-alpha-D-manno-heptose 7-phosphate + D-glycero-beta-D-manno-heptose 7-phosphate [RHEA:27489]
  Cofactors: Zn(2+)
  Location: Cytoplasm
  Function: Catalyzes the isomerization of sedoheptulose 7-phosphate in D-glycero-D-manno-heptose 7-phosphate.
  Evidence for the pathway: by sequence model

Pathway: D-glycero-D-manno-heptose 7-phosphate biosynthesis (carbohydrate biosynthesis) in Pseudomonas putida (strain GB-1).
